petunidin + UDP-alpha-D-glucose = petunidin 3-O-beta-D-glucoside + UDP
Rhea reaction RHEA:74139

Participants:
- petunidin [petunidin(1−)]: CHEBI:193101; formula C16H11O7, charge -1; SMILES COc1cc(-c2[o+]c3cc(O)cc([O-])c3cc2[O-])cc(O)c1O
- UDP-alpha-D-glucose [UDP-α-D-glucose(2−)]: CHEBI:58885; formula C15H22N2O17P2, charge -2; SMILES O=c1ccn([C@@H]2O[C@H](COP(=O)([O-])OP(=O)([O-])O[C@H]3O[C@H](CO)[C@@H](O)[C@H](O)[C@H]3O)[C@@H](O)[C@H]2O)c(=O)[nH]1
- petunidin 3-O-beta-D-glucoside [petunidin 3-O-beta-D-glucoside betaine]: CHEBI:193103; formula C22H22O12, charge 0; SMILES COc1cc(-c2[o+]c3cc(O)cc([O-])c3cc2O[C@@H]2O[C@H](CO)[C@@H](O)[C@H](O)[C@H]2O)cc(O)c1O
- UDP [UDP(3−)]: CHEBI:58223; formula C9H11N2O12P2, charge -3; SMILES O=c1ccn([C@@H]2O[C@H](COP(=O)([O-])OP(=O)([O-])[O-])[C@@H](O)[C@H]2O)c(=O)[nH]1
Reaction SMILES (left to right): COC1=CC(C2=[O+]C3=CC(O)=CC([O-])=C3C=C2[O-])=CC(O)=C1O.O=C1C=CN([C@@H]2O[C@H](COP(=O)([O-])OP(=O)([O-])O[C@H]3O[C@H](CO)[C@@H](O)[C@H](O)[C@H]3O)[C@@H](O)[C@H]2O)C(=O)N1>>COC1=CC(C2=C(O[C@@H]3O[C@H](CO)[C@@H](O)[C@H](O)[C@H]3O)C=C3C([O-])=CC(O)=CC3=[O+]2)=CC(O)=C1O.O=C1C=CN([C@@H]2O[C@H](COP(=O)([O-])OP(=O)([O-])[O-])[C@@H](O)[C@H]2O)C(=O)N1
Status: approved, chemically balanced.
Gene Ontology function: GO:0047213 anthocyanidin 3-O-glucosyltransferase activity
Specific form of: an anthocyanidin + UDP-alpha-D-glucose + H(+) = an anthocyanidin 3-O-beta-D-glucoside + UDP (RHEA:20093)

Enzymes curated in Swiss-Prot (1 proteins, 1 organisms):
- Rhododendron delavayi (Rhododendron) (Rhododendron arboreum subsp. delavayi): 3GT6, Anthocyanidin 3-O-galactosyltransferase 3GT6 (P0DO59; physiological direction left-to-right; experimental; PMID:35651780)

Literature: PMID:35651780
